RHEA:20856: ceramidase

Enzyme classification: EC 3.5.1.23, ceramidase
Equation: an N-acylsphing-4-enine + H2O = sphing-4-enine + a fatty acid
Participants:
- an N-acylsphing-4-enine [N-acylsphingosine]: CHEBI:52639; formula C19H36NO3R, charge 0; SMILES [1*]C(=O)N[C@@H](CO)[C@H](O)/C=C/CCCCCCCCCCCCC
- H2O [water]: CHEBI:15377; formula H2O, charge 0; SMILES O
- sphing-4-enine [sphingosine(1+)]: CHEBI:57756; formula C18H38NO2, charge 1; SMILES CCCCCCCCCCCCC/C=C/[C@@H](O)[C@@H]([NH3+])CO
- a fatty acid [fatty acid anion]: CHEBI:28868; formula CO2R, charge -1; SMILES *C(=O)[O-]
Reaction SMILES (left to right): [1*]C(=O)N[C@@H](CO)[C@H](O)/C=C/CCCCCCCCCCCCC.[H]O[H]>>CCCCCCCCCCCCC/C=C/[C@@H](O)[C@@H]([NH3+])CO.*C(=O)[O-]
Status: approved, chemically balanced.
Gene Ontology function: GO:0017040 N-acylsphingosine amidohydrolase activity
Cross-references: MetaCyc CERAMIDASE-RXN; KEGG R01493
Specific form of: an N-acyl-sphingoid base + H2O = a sphingoid base + a fatty acid (RHEA:78455)
General form of 13 reaction(s):
- N-hexadecanoylsphing-4-enine + H2O = sphing-4-enine + hexadecanoate (RHEA:38891)
- N-(15Z-tetracosenoyl)-sphing-4-enine + H2O = (15Z)-tetracosenoate + sphing-4-enine (RHEA:41267)
- N-eicosanoyl-sphing-4-enine + H2O = eicosanoate + sphing-4-enine (RHEA:41275)
- N-octadecanoylsphing-4-enine + H2O = sphing-4-enine + octadecanoate (RHEA:41279)
- N-tetracosanoyl-sphing-4-enine + H2O = tetracosanoate + sphing-4-enine (RHEA:41283)
- N-tetradecanoylsphing-4-enine + H2O = sphing-4-enine + tetradecanoate (RHEA:41287)
- N-dodecanoylsphing-4-enine + H2O = dodecanoate + sphing-4-enine (RHEA:41291)
- N-(hexanoyl)sphing-4-enine + H2O = hexanoate + sphing-4-enine (RHEA:41295)
- N-(9Z-octadecenoyl)-sphing-4-enine + H2O = sphing-4-enine + (9Z)-octadecenoate (RHEA:41299)
- N-octanoylsphing-4-enine + H2O = octanoate + sphing-4-enine (RHEA:45092)
- N-(5Z,8Z,11Z,14Z-eicosatetraenoyl)-sphing-4-enine + H2O = sphing-4-enine + (5Z,8Z,11Z,14Z)-eicosatetraenoate (RHEA:45348)
- N-(11Z-eicosenoyl)-sphing-4-enine + H2O = (11Z)-eicosenoate + sphing-4-enine (RHEA:45356)
- N-(acetyl)-sphing-4-enine + H2O = sphing-4-enine + acetate (RHEA:58484)

Enzymes curated in Swiss-Prot (39 proteins, 20 organisms):
- Arabidopsis thaliana (Mouse-ear cress): NCER1, Neutral ceramidase 1 (F4HQM3; by similarity); NCER3, Neutral ceramidase 3 (F4KHQ8; by similarity); NCER2, Neutral ceramidase 2 (Q304B9; by similarity); TOD1, Alkaline ceramidase TOD1 (Q6DBD7; physiological direction right-to-left; experimental; PMID:25591940)
- Danio rerio (Zebrafish) (Brachydanio rerio): acer1, Alkaline ceramidase 1 (Q568I2; physiological direction left-to-right; by similarity); asah2, Neutral ceramidase (Q5W7F1; physiological direction left-to-right; experimental; PMID:15271994)
- Drosophila melanogaster (Fruit fly): CDase, Pan-ceramidase (Q9VA70; experimental; PMID:12153720, PMID:18184565, PMID:21148295)
- Homo sapiens (Human): NAAA, N-acylethanolamine-hydrolyzing acid amidase (Q02083; physiological direction left-to-right; experimental; PMID:15655246); ASAH1, Acid ceramidase (Q13510; experimental; PMID:10610716, PMID:11451951, PMID:12638942, PMID:12815059, PMID:15655246, PMID:22703880, PMID:27026573, PMID:29692406, PMID:7744740, PMID:8955159); ACER2, Alkaline ceramidase 2 (Q5QJU3; physiological direction left-to-right; experimental; PMID:16940153, PMID:20089856, PMID:20207939); ACER1, Alkaline ceramidase 1 (Q8TDN7; physiological direction left-to-right; experimental; PMID:17713573); ASAH2, Neutral ceramidase (Q9NR71; physiological direction left-to-right; experimental; PMID:10781606, PMID:11278489, PMID:15946935, PMID:16061940, PMID:19345744, PMID:26190575); ACER3, Alkaline ceramidase 3 (Q9NUN7; physiological direction left-to-right; experimental; PMID:20068046, PMID:20207939, PMID:26792856)
- Mus musculus (Mouse): Acer1, Alkaline ceramidase 1 (Q8R4X1; physiological direction left-to-right; experimental; PMID:12783875, PMID:27126290); Acer2, Alkaline ceramidase 2 (Q8VD53; physiological direction left-to-right; experimental; PMID:29401619); Acer3, Alkaline ceramidase 3 (Q9D099; physiological direction left-to-right; experimental; PMID:26474409); Naaa, N-acylethanolamine-hydrolyzing acid amidase (Q9D7V9; physiological direction left-to-right; by similarity); Asah2, Neutral ceramidase (Q9JHE3; physiological direction left-to-right; experimental; PMID:10652340, PMID:10753931, PMID:14557071, PMID:16126722, PMID:16380386); Asah1, Acid ceramidase (Q9WV54; experimental; PMID:9653654)
- Mycobacterium tuberculosis (strain ATCC 25618 / H37Rv): Rv0669c, Neutral ceramidase (O06769; experimental; PMID:10593963, PMID:20139604)
- Pseudomonas aeruginosa (strain ATCC 15692 / DSM 22644 / CIP 104116 / JCM 14847 / LMG 12228 / 1C / PRS 101 / PAO1): PA0845, Neutral ceramidase (Q9I596; experimental; PMID:10593963, PMID:12821326, PMID:9603946)
- Rattus norvegicus (Rat): Naaa, N-acylethanolamine-hydrolyzing acid amidase (Q5KTC7; physiological direction left-to-right; by similarity); Asah1, Acid ceramidase (Q6P7S1; by similarity); Asah2, Neutral ceramidase (Q91XT9; physiological direction left-to-right; experimental; PMID:10488143, PMID:11278489, PMID:11328816, PMID:15123644, PMID:15217782)
- Balaenoptera acutorostrata scammoni (North Pacific minke whale) (Balaenoptera davidsoni): ASAH1, Acid ceramidase (A0A383ZFX3; by similarity)
- Bos taurus (Bovine): ASAH1, Acid ceramidase (Q17QB3; by similarity)
- Caenorhabditis briggsae: CBG18997, Alkaline ceramidase (Q60WT2)
- Caenorhabditis elegans: W02F12.2, Alkaline ceramidase (O45145; physiological direction left-to-right; by similarity); asah-1, Acid ceramidase (O45686; physiological direction left-to-right; by similarity); asah-2, Probable acid ceramidase (Q09551; physiological direction left-to-right; by similarity)
- Cavia porcellus (Guinea pig): NAAA, N-acylethanolamine-hydrolyzing acid amidase (H0VCJ6; physiological direction left-to-right; by similarity)
- Dictyostelium discoideum (Social amoeba): dcd2A, Neutral ceramidase A (Q54BK2); dcd2B, Neutral ceramidase B (Q55G11)
- Drosophila pseudoobscura pseudoobscura (Fruit fly): CDase, Pan-ceramidase (Q29C43; by similarity)
- Heterocephalus glaber (Naked mole rat): ASAH1, Acid ceramidase (A0A0P6JG37; by similarity)
- Macaca fascicularis (Crab-eating macaque) (Cynomolgus monkey): ASAH1, Acid ceramidase (Q60HH4; by similarity)
- Oryctolagus cuniculus (Rabbit): NAAA, N-acylethanolamine-hydrolyzing acid amidase (G1T7U7; physiological direction left-to-right; by similarity)
- Oryza sativa subsp. japonica (Rice): Os01g0624000, Neutral ceramidase (Q0JL46)
- Pan troglodytes (Chimpanzee): ASAH1, Acid ceramidase (A5A6P2; by similarity)

Literature: PMID:17475390, PMID:20207939, PMID:25591940, PMID:12783875, PMID:20139604
